A KEGG ortholog group

## Pathways
  Cell cycle - Caulobacter (map04112)

## Functional classification
  KEGG Orthology (KO) > Brite Hierarchies > Protein families: genetic information processing > Chromosome and associated proteins
  KEGG Orthology (KO) > Brite Hierarchies > Protein families: signaling and cellular processes > Cytoskeleton proteins
  KEGG Orthology (KO) > Brite Hierarchies > Protein families: signaling and cellular processes > Prokaryotic defense system
  Chromosome and associated proteins > Prokaryotic type > Chromosome partitioning proteins > Divisome proteins
  Cytoskeleton proteins > Prokaryotic cytoskeleton proteins > Microtubules homologs
  Prokaryotic defense system > Toxin-antitoxin system (TA system) > Type II TA system > Type II TA system related factors

Name of this ortholog: cell division protein FtsZ
KEGG ortholog K03531
Symbol: ftsZ

## Genes in model organisms
  Arabidopsis thaliana (thale cress): FTSZ2-1, FTSZ2-2, FTSZ1-1
  Escherichia coli K-12 MG1655: ftsZ
  Bacillus subtilis subsp. subtilis 168: ftsZ
  Oryza sativa japonica (Japanese rice): 4333567, 4337316, 4338932
  Mycobacterium tuberculosis H37Rv: ftsZ
  Pseudomonas aeruginosa PAO1: ftsZ
  Synechocystis sp. PCC 6803: ftsZ

## Cross-references
  COG: COG0206

## References
  Osteryoung KW et al. Chloroplast division in higher plants requires members of two functionally divergent gene families with homology to bacterial ftsZ. Plant Cell 10:1991-2004 (1998) PMID:9836740
  Curtis PD and Brun YV. Getting in the loop: regulation of development in Caulobacter crescentus. Microbiol Mol Biol Rev 74:13-41 (2010) PMID:20197497 [Caulobacter]
